MNXR112541: R09100

Reaction: beta-D-fructose 1,6-bisphosphate = (2R)-3-phosphoglycerate
Not balanced or not checked.
Compounds:
- beta-D-fructose 1,6-bisphosphate (MNXM1364229; chebi:32966), C6H10O12P2, charge -4, SMILES O=P([O-])([O-])OC[C@H]1O[C@](O)(COP(=O)([O-])[O-])[C@@H](O)[C@@H]1O
- (2R)-3-phosphoglycerate (MNXM727604; chebi:58272), C3H4O7P, charge -3, SMILES O=C([O-])[C@H](O)COP(=O)([O-])[O-]

The same reaction in each source database:
- KEGG R09100: D-Fructose 1,6-bisphosphate <=> 3-Phospho-D-glycerate
- ModelSEED rxn15965 (R09100): D-fructose-1,6-bisphosphate = 3-Phosphoglycerate
- ModelSEED rxn15966 (R09100): beta-D-Fructose 1,6-bisphosphate = 3-Phosphoglycerate
